MTRES1 (chromosome 6 open reading frame 203)
Signalling relations curated in SPIKE. Organism: Homo sapiens.

- Interacts with: STRAP (IP) [PMID 16169070]